Type: synthetic organic

Targets:
1. Glucose transporter  1 [SLC2A1] (non-selective; human)
2. Glucose transporter  2 [SLC2A2] (non-selective; human)
3. Glucose transporter  3 [SLC2A3] (non-selective; human)
4. Glucose transporter  4 [SLC2A4] (non-selective; human)

Ligand: [3H]2-deoxyglucose